Ortholog: T-cell surface glycoprotein CD1
KEGG ortholog K06448
Symbol: CD1

Pathways
* Tight junction (map04530)
* Hematopoietic cell lineage (map04640)
* Amoebiasis (map05146)

Functional classification
* KEGG Orthology (KO) > Brite Hierarchies > Protein families: signaling and cellular processes > CD molecules
* CD molecules > Proteins

Genes in model organisms
* Homo sapiens (human): CD1A, CD1B, CD1C, CD1D, CD1E
* Mus musculus (house mouse): Cd1d1, Cd1d2
* Rattus norvegicus (rat): Cd1d1

References
* Aruffo A and Seed B. Expression of cDNA clones encoding the thymocyte antigens CD1a, b, c demonstrates a hierarchy of exclusion in fibroblasts. J Immunol 143:1723-30 (1989) PMID:2701945
* Calabi F et al. Two classes of CD1 genes. Eur J Immunol 19:285-92 (1989) PMID:2467814
* Vincent MS et al. CD1a-, b-, and c-restricted TCRs recognize both self and foreign antigens. J Immunol 175:6344-51 (2005) doi:10.4049/jimmunol.175.10.6344
